beta-D-Mannosyldiacetylchitobiosyldiphosphodolichol
KEGG compound C05860
Also called: beta-1,4-D-Mannosylchitobiosyldiphosphodolichol; Man-beta1->4GlcNAc-beta1->4GlcNAc-PP-Dol

## Properties
- Formula: C42H74N2O22P2(C5H8)n

## Reactions
- GDP-mannose + N,N'-Diacetylchitobiosyldiphosphodolichol <=> GDP + beta-D-Mannosyldiacetylchitobiosyldiphosphodolichol (R04502, EC 2.4.1.142)
- GDP-mannose + beta-D-Mannosyldiacetylchitobiosyldiphosphodolichol <=> GDP + alpha-D-Mannosyl-beta-D-mannosyl-diacetylchitobiosyldiphosphodolichol (R05002, EC 2.4.1.132)

## Pathways
- N-Glycan biosynthesis (map00510)
- Metabolic pathways (map01100)

## Classification
- Lipids > PR  Prenol lipids > PR03 Polyprenols > PR0309 Dolichol diphosphates

## Comment
- Same as: G00003

## Cross-references
- PubChem: 8153
